Organism: Bordetella parapertussis (strain 12822 / ATCC BAA-587 / NCTC 13253)

Sub-pathway: 5-aminolevulinate from L-glutamyl-tRNA(Glu)
Step 1 of 2: Glutamyl-tRNA reductase, gene hemA (BPP0381), UniProt Q7WCE4, EC 1.2.1.70
  (S)-4-amino-5-oxopentanoate + tRNA(Glu) + NADP(+) = L-glutamyl-tRNA(Glu) + NADPH + H(+) [RHEA:12344]
  Function: Catalyzes the NADPH-dependent reduction of glutamyl-tRNA(Glu) to glutamate 1-semialdehyde (GSA).
  Evidence for the pathway: by sequence model
Step 2 of 2: Glutamate-1-semialdehyde 2,1-aminomutase, gene hemL (BPP3936), UniProt Q7W3U1, EC 5.4.3.8
  (S)-4-amino-5-oxopentanoate = 5-aminolevulinate [RHEA:14265]
  Cofactors: pyridoxal 5'-phosphate
  Location: Cytoplasm
  Evidence for the pathway: by sequence model

Sub-pathway: coproporphyrinogen-III from 5-aminolevulinate
Step 2 of 4: Porphobilinogen deaminase, gene hemC (BPP2642), UniProt Q7W785, EC 2.5.1.61
  4 porphobilinogen + H2O = hydroxymethylbilane + 4 NH4(+) [RHEA:13185]
  Cofactors: dipyrromethane
  Function: Tetrapolymerization of the monopyrrole PBG into the hydroxymethylbilane pre-uroporphyrinogen in several discrete steps.
  Evidence for the pathway: by sequence model
Step 4 of 4: Uroporphyrinogen decarboxylase, gene hemE (BPP4132), UniProt Q7W3B3, EC 4.1.1.37
  uroporphyrinogen III + 4 H(+) = coproporphyrinogen III + 4 CO2 [RHEA:19865]
  Location: Cytoplasm
  Function: Catalyzes the decarboxylation of four acetate groups of uroporphyrinogen-III to yield coproporphyrinogen-III.
  Evidence for the pathway: by sequence model

Sub-pathway: protoporphyrinogen-IX from coproporphyrinogen-III (O2 route)
Step 1 of 1: Oxygen-dependent coproporphyrinogen-III oxidase, gene hemF (BPP2420), UniProt Q7W7U0, EC 1.3.3.3
  coproporphyrinogen III + O2 + 2 H(+) = protoporphyrinogen IX + 2 CO2 + 2 H2O [RHEA:18257]
  Cofactors: a divalent metal cation
  Location: Cytoplasm
  Evidence for the pathway: by sequence model

Pathway: protoporphyrin-IX biosynthesis (porphyrin-containing compound metabolism) in Bordetella parapertussis (strain 12822 / ATCC BAA-587 / NCTC 13253).
